# Pak5 (p21 (RAC1) activated kinase 5)

Organism: Mus musculus
Source: PhosphoSitePlus regulatory sites

Modified sites with a known effect (1):
- S602 phosphorylation: KEVPKRKsLVGTPYW | domain Pkinase | process: cell growth, induced | PMID 34087103

Protein type: EC 2.7.11.1; KINASE; Kinase, protein; Protein kinase, STE; Protein kinase, Ser/Thr (non-receptor)
UniProt: Q8C015
